MNXR134188: R_4__4_Deoxy_beta_D_gluc_4_enuronosyl__D_galacturonate_lyase

Reaction: 2 H(+) (MNXM1) + 2 4-deoxy-L-threo-hex-4-enopyranuronate (MNXM729034) = 4-(4-deoxy-beta-D-gluc-4-enosyluronic acid)-D-galacturonic acid (MNXM727197)
Mass and charge balanced.
Compounds:
- H(+) (MNXM1; mnx:PROTON), H, charge 1, SMILES [H+]
- 4-deoxy-L-threo-hex-4-enopyranuronate (MNXM729034; chebi:195277), C6H7O6, charge -1, SMILES O=C([O-])C1=C[C@H](O)[C@@H](O)C(O)O1
- 4-(4-deoxy-beta-D-gluc-4-enosyluronic acid)-D-galacturonic acid (MNXM727197; chebi:15863), C12H16O12, charge 0, SMILES O=C(O)C1=C[C@H](O)[C@@H](O)[C@H](O[C@@H]2[C@H](O)[C@@H](O)C(O)O[C@@H]2C(=O)O)O1
EC numbers: 4.2.2.6 (oligogalacturonide lyase)

The same reaction in each source database:
- ModelSEED rxn00047 (R_4__4_Deoxy_beta_D_gluc_4_enuronosyl__D_galacturonate_lyase; 4-(4-Deoxy-beta-D-gluc-4-enuronosyl)-D-galacturonate lyase; R_4_4_Deoxy_beta_D_gluc_4_enuronosyl__D_galacturonate_lyase; R_R00064_c): 4-(4-Deoxy-beta-D-gluc-4-enuronosyl)-D-galacturonate = 2 5-Dehydro-4-deoxy-D-glucuronate
